One subsystem of Published model iSS724, a genome-scale metabolic model of an organism that the file does not name: 3 reactions.
The model file names no subsystems; reactions are grouped by the subsystem or pathway that their identifiers have in BiGG, VMH, KEGG or MetaCyc, so a group may be only a fragment of its pathway.

1. Hydroxymethylbilane synthase, EC 2.5.1.61, 4.3.1.8
   H2O + 4 PBG -> HMB + 4 NH3  (cytoplasm)

2. NAD kinase, EC 2.7.1.23
   NAD + ATP C10H12N5O13P3 <-> ADP + NADP  (cytoplasm)

3. Phosphopantothenoylcysteine decarboxylase, EC 4.1.1.36
   4PPNCYS -> 4PPNTE + CO2  (cytoplasm)

Subsystem: Cofactor and Prosthetic Group Biosynthesis